Pathway figure: Targeting spike protein-induced TLR/NET axis by COVID-19 therapeutic NRICM102 ameliorates pulmonary embolism and fibrosis
Paper: Targeting spike protein-induced TLR/NET axis by COVID-19 therapeutic NRICM102 ameliorates pulmonary embolism and fibrosis. Wen-Chi Wei, et al. Pharmacol Res. 2022 Sep 5 ;184:106424-106424. PMC9443660, F5a
Automatic matches of the figure's words to Homo sapiens gene names (unchecked): DMAP1, IL6, ACE, C1QTNF3, SARS1, SARS2, ACE2, GLA, NAT8, MAG, DDIT3, ASAH1, SOX3, PHPT1, APP, SUCLA2, OPRM1, TRA, THRA, TRAC, OCA2, DECR1, C2, CALM1, CALM2, CALM3, KRIT1, CAMKMT, CSE1L, CTNND1, BCAR1, TMX2-CTNND1, CARTPT, C1QA, C1QB, C1QC, C1R, C1S, XPO1, SOX10, MAK, ALPK3, ATN1, TMED7, LINC01194, COMP, SEPTIN4, PRPS1, HADH, CASR, CXADR, PRKAR1A, SPG7, NR1I3, TRIM13, CXADRP1, GGA2, GNAS, GNAL, SMIM10L2A, HLA-DMA, DIAPH2, LIF, TCFL5, NAGLU, SCN7A, NBAS, DGCR2, ABCB6, MMP1, MMP2, MMP3, MMP7, MMP8, MMP9, MMP10, MMP11, MMP12, MMP13, MMP14, MMP15, MMP16, MMP17, MMP19, MMP20, MMP21, MMP23B, MMP24, MMP25, MMP26, MMP27, MMP28, ADAR, PICK1, USH1G, TAL1, MIA2, ABCD1

Caption: The KEGG pathway analysis of NRICM102 on the RNA-Seq profiles of mRNA expression in S1-stimulated K18-hACE2 mice. (A) The inhibitory effect of NRICM102 on the KEGG Toll-like receptor signaling pathway mediating COVID-19 disorder. (B) The inhibitory effect of NRICM102 on the KEGG signaling pathway mediating NET formation. Green boxes indicate significantly downregulated expression in the transcriptomic profile.
